Regulon: LysG regulon
Organism: Corynebacterium glutamicum ATCC 13032
Source: RegPrecise 3
Regulator type: Transcription factor
Size: 2 genes in 2 operons
Method: comparative genomics reconstruction; positions are relative to the first gene's start codon
Biological process: Amino acid efflux
Effector: Lysine; Histidine; Arginine
Regulator family: LysR
Regulator locus tag: cg1425
Regulog: LysG - Corynebacteriaceae

Regulated operons:
- lysG. Site: TGAACCCCATTCA at 1 (score 4.9). Genes: lysG (cg1425): Lysine transport transcriptional regulatory protein LysG, LysR.
- lysE. Site: TGAATGGGGTTCA at -84 (score 4.9). Genes: lysE (cg1424): Lysine export protein.
